Pathway figure: Mouse models for BRAF-induced cancers
Paper: Mouse models for BRAF-induced cancers. C. Pritchard, et al. Biochem Soc Trans. 2007 Nov;35(Pt 5):1329-1333. PMC2637606, F2
Automatic matches of the figure's words to Homo sapiens gene names (unchecked): CDKN2A, MAP2K2, MAPK3, CCND1, MAP2K1, MAPK1

Caption: V600EBRAF is able to initiate the development of pre-malignant adenomas by inducing a rapid phase of cell proliferation through up-regulation of cyclin D1 expression. V600EBRaf can also induce the up-regulation of senescent markers including p16INK4A and p19ARF, through the MEK/ERK pathway. As a result, many of the cells within the adenoma are cell cycle arrested and the tumour cannot progress further. What controls the switch from the proliferative to senescent stage is currently not clear but there is evidence that both phenotypes are MEK/ERK-mediated. Further progression of the tumours requires a second hit within tumour suppressor genes such as CDKN2A, resulting in inactivation of p16INK4A and/or p19ARF. Cells with such an additional mutation have a proliferative advantage and allow further progression of the tumour. This model proposes that mutation of V600EBRaf is an initiating event and multiple genetic hits are required for development of the malignant disease. Proliferating V600EBRAF mutant cells are shown in brown, senescent V600EBRAF mutant cells in blue and malignant cells with V600EBRAF and CDKN2A mutations are shown in red.
